toluene degradation III (aerobic) (via p-cresol)

Organisms with evidence: Pseudomonas mendocina, Pseudomonas mendocina (pWWO) or (pTOL), Pseudomonas putida NCIMB 9866
Source: MetaCyc
The source copy stores no step order; order and directions below are inferred from shared metabolites.

Identifier: PWY-5181
Pathway class: Toluene Degradation
Sub-pathways: protocatechuate degradation II (ortho-cleavage pathway); 3-oxoadipate degradation; 4-methylphenol degradation to protocatechuate
Expected taxonomic range: Pseudomonadota
References: PMID 2722739, 16477358, 3790500, 2019564, 1885512

Summary:
Several microorganisms have been isolated which are capable of degrading toluene via various mechanisms.

Pseudomonas mendocina KR1 is capable of using toluene as a sole carbon and energy source, converting it to substrates of the tricarboxylic acid cycle. Unlike the other pathways of microbial toluene degradation, which involves meta cleavage of the aromatic ring, the enzymes in this degradation pathway use ortho ring cleavage [PMID 2019564].

The initial step in this pathway involves the hydroxylation of toluene by EC 1.14.13.M1, toluene-4-monooxygenase, to form 4-methylphenol (p-cresol) [PMID 1885512]. p-Cresol is subsequently converted to 4-hydroxybenzaldehyde by a flavocytochrome, EC 1.17.99.1, 4-methylphenol dehydrogenase (hydroxylating) [PMID 3790500]. 4-Hydroxybenzaldehyde is then oxidized by an NAD+- or NADP+-dependent dehydrogenase to form 4-hydroxybenzoate [PMID 2722739], which is hydroxylated to form protocatechuate. The latter is completely dissimilated by an ortho cleavage pathway [PMID 2019564].

Reactions in order:
1. toluene + oxygen + NADH + H+ => 4-methylphenol + H2O + NAD+ (EC 1.14.13.236; TOLUENE-4-MONOOXYGENASE-RXN)
   enzyme: toluene 4-monooxygenase [Ralstonia pickettii], encoded by tbuU (Q51940) + tbuA2 (Q51943) + tbuA1 (Q51939) + tbuC (Q6QHB9) + tbuV (Q51942) + tbuB (Q6QHC2); cofactors: binuclear non-heme iron cluster
   enzyme: toluene 4-monooxygenase [Pseudomonas mendocina], encoded by tmoA (Q00456) + tmoB (Q00457) + tmoE (Q00460) + tmoD (Q00459) + tmoC (Q00458) + tmoF (Q03304); cofactors: binuclear non-heme iron cluster
2. 4-methylphenol + H2O + 2 oxidized azurin => 4-hydroxybenzyl alcohol + 2 reduced azurin + 2 H+ (RXN-16204)
   enzyme: 4-methylphenol methyl hydroxylase, gene not recorded (protein α subunit of 4-cresol dehydrogenase)
   enzyme: 4-methylphenol methylhydroxylase [Pseudomonas putida], encoded by pchF (P09788) + pchC (P09787); cofactors: FAD
3. 4-hydroxybenzyl alcohol + 2 oxidized azurin => 4-hydroxybenzaldehyde + 2 reduced azurin + 2 H+ (RXN-16205)
   enzyme: 4-hydroxybenzyl alcohol dehydrogenase [Pseudomonas putida], encoded by pchF (P09788) + pchC (P09787); cofactors: FAD
   enzyme: 4-hydroxybenzyl alcohol dehydrogenase, gene not recorded (protein α subunit of 4-cresol dehydrogenase)
4. 4-hydroxybenzaldehyde + NADP+ + H2O => 4-hydroxybenzoate + NADPH + 2 H+ (EC 1.2.1.96; HYDROXYBENZALDEHYDE-OXIDATION-NADP-RXN)
   enzyme: NADP+-4-hydroxybenzaldehyde dehydrogenase [Pseudomonas putida], encoded by mdlD (Q84DC3)
   enzyme: 4-hydroxybenzaldehyde dehydrogenase [Pseudomonas putida], encoded by pchA (Q59702)
5. 4-hydroxybenzoate + oxygen + NADPH + H+ => protocatechuate + H2O + NADP+ (EC 1.14.13.2; 4-HYDROXYBENZOATE-3-MONOOXYGENASE-RXN)
   enzyme: 4-hydroxybenzoate hydroxylase [Pseudomonas sp. CBS3], encoded by pobA (A5JTM8)
   enzyme: p-hydroxybenzoate hydroxylase [Pseudomonas putida], encoded by pobA (Q9R9T1); cofactors: FAD; inhibited by 4-fluorobenzoate (noncompetitive), 4-aminobenzoate (noncompetitive), protocatechuate (noncompetitive), salicylate (noncompetitive), iodoacetate, p-hydroxymercuribenzoate, 3-hydroxybenzoate (noncompetitive), benzoate (noncompetitive)
   enzyme: 4-hydroxybenzoate 3-monooxygenase [Marinomonas mediterranea MMB-1], encoded by pobA (F2JUE7)
   enzyme: 4-hydroxybenzoate 3-monooxygenase [Hormoscilla spongeliae SP12], encoded by bmp12 (A0A1S6M1N0)
   enzyme: p-hydroxybenzoate hydroxylase [Pseudomonas fluorescens], encoded by pobA (P00438); cofactors: FAD; inhibited by 4-hydroxybenzaldehyde (competitive), 4-coumarate (competitive), chloride, iodide, 4-aminobenzoate (competitive)
6. oxygen + protocatechuate => 2 H+ + 3-carboxy-cis,cis-muconate (EC 1.13.11.3; PROTOCATECHUATE-34-DIOXYGENASE-RXN)
   enzyme: protocatechuate:oxygen 3,4-oxidoreductase [Pseudomonas putida], encoded by pcaH (P00437) + pcaG (P00436); cofactors: Fe3+; inhibited by chloride (competitive), acetate (competitive), fluoride (competitive), iodide (competitive)
   enzyme: protocatechuate 3,4-dioxygenase [Hydrogenophaga intermedia], encoded by pcaG2 (Q93PS1) + pcaH2 (Q93PS2)
7. H+ + 3-carboxy-cis,cis-muconate => (2-carboxy-2,5-dihydro-5-oxofuran-2-yl)-acetate (EC 5.5.1.2; 5.5.1.2-RXN)
   enzyme: 3-carboxymuconate cycloisomerase [Pseudomonas putida], encoded by pcaB (P32427); inhibited by potassium chloride (competitive), Co2+, Ni2+, Cu2+
   enzyme: 3-carboxymuconate cycloisomerase [Hydrogenophaga intermedia], encoded by pcaB2 (Q2HNY9)
8. H+ + (2-carboxy-2,5-dihydro-5-oxofuran-2-yl)-acetate => CO2 + (4,5-dihydro-5-oxofuran-2-yl)-acetate (EC 4.1.1.44; 4-CARBOXYMUCONOLACTONE-DECARBOXYLASE-RXN)
   enzyme: 4-carboxymuconolactone decarboxylase [Pseudomonas putida], encoded by pcaC (P00881)
9. H2O + (4,5-dihydro-5-oxofuran-2-yl)-acetate => H+ + 3-oxoadipate (EC 3.1.1.24; 3-OXOADIPATE-ENOL-LACTONASE-RXN)
   enzyme: β-ketoadipate enol-lactone hydrolase [Pseudomonas putida], encoded by pcaD (Q88N36)
10. succinyl-CoA + 3-oxoadipate <=> succinate + 3-oxoadipyl-CoA (EC 2.8.3.6; 3-OXOADIPATE-COA-TRANSFERASE-RXN)
   enzyme: β-ketoadipate:succinyl CoA transferase [Pseudomonas putida], encoded by pcaI (Q01103) + pcaJ (P0A102)
11. succinyl-CoA + acetyl-CoA <=> 3-oxoadipyl-CoA + coenzyme A (EC 2.3.1.174; RXN-3641)
   enzyme: β-ketoadipyl CoA thiolase, gene not recorded (protein β-ketoadipyl CoA thiolase subunit); inhibited by Cu2+, 5-chloro-4-oxopentanoate (uncompetitive), 2-chloro-3-oxoadipate (uncompetitive), 2-hydroxy-3-oxoadipate (uncompetitive), Zn2+, hydrogen cyanide
   enzyme: 3-oxoadipyl-CoA thiolase [Pseudomonas sp. Y2], encoded by paaJ (Q845J8)
   enzyme: β-ketoadipyl-CoA thiolase [Escherichia coli], encoded by paaJ (b1397); located in cytosol
   enzyme: succinyl-CoA:acetyl-CoA C-succinyltransferase [Pseudomonas putida], encoded by pcaF (Q51956)
   enzyme: beta-ketoadipyl-CoA thiolase [Pseudomonas knackmussii], encoded by pcaF

Genes (30): tbuU, tbuA2, tbuA1, tbuC, tbuV, tbuB, tmoA, tmoB, tmoE, tmoD, tmoC, tmoF, pchF, pchC, mdlD, pchA, pobA, bmp12, pcaH, pcaG, pcaG2, pcaH2, pcaB, pcaB2, pcaC, pcaD, pcaI, pcaJ, paaJ, pcaF
